Pathway: penicillin G biosynthesis
Organism: Hapsidospora chrysogena (Acremonium chrysogenum)

Class: Antibiotic biosynthesis

Sub-pathway: penicillin G from L-alpha-aminoadipate and L-cysteine and L-valine
Step 1 of 3: N-(5-amino-5-carboxypentanoyl)-L-cysteinyl-D-valine synthase, gene PCBAB, UniProt P25464, EC 6.3.2.26
  L-2-aminoadipate + L-valine + L-cysteine + 3 ATP + H2O => N-[(5S)-5-amino-5-carboxypentanoyl]-L-cysteinyl-D-valine + 3 AMP + 3 diphosphate + 3 H(+) [RHEA:23196] PMID:9305735
  Cofactors: pantetheine 4'-phosphate, Mg(2+)
  Location: Cytoplasm, cytosol. Vacuole membrane; Peripheral membrane protein
  Function: Nonribosomal peptide synthetase; part of the gene cluster that mediates the biosynthesis of penicillin, the world's most important antibiotic (PubMed:1706706, PubMed:2076552, PubMed:9305735). The trimodular NRPS PCBAB produces the tripeptide N-[(5S)-5-amino-5-carboxypentanoyl]-L-cysteinyl-D-valine (LLD-ACV or ACV) via condensation of the 3 residues L-2-aminoadipate, L-cysteine and L-valine (PubMed:9305735). The precursor amino acids for penicillin biosynthesis are withdrawn from the vacuolar amino acid pool by the MFS-type transporter penV (By similarity). Each of the constituent amino acids of the tripeptide ACV are activated as aminoacyl-adenylates with peptide bonds formed through the participation of amino acid thioester intermediates (PubMed:9305735). The penicillin biosynthesis occurs via 3 enzymatic steps, the first corresponding to the production of the tripeptide N-[(5S)-5-amino-5-carboxypentanoyl]-L-cysteinyl-D-valine (LLD-ACV or ACV) by the NRPS PCBAB. The tripeptide ACV is then cyclized to isopenicillin N (IPN) by the isopenicillin N synthase PCBCC that forms the beta-lactam nucleus. Finally, the alpha-aminoadipyl side chain is exchanged for phenylacetic acid by the isopenicillin N acyltransferase PCBDE to yield penicillin in the peroxisomal matrix (By similarity).
  Evidence for the pathway: experimental (PMID:2076552, PMID:9305735)
Step 2 of 3: Isopenicillin N synthase, gene PCBC, UniProt P05189, EC 1.21.3.1
  N-[(5S)-5-amino-5-carboxypentanoyl]-L-cysteinyl-D-valine + O2 => isopenicillin N + 2 H2O [RHEA:22428] PMID:3839755, PMID:3903520, PMID:8076799, PMID:8557701, PMID:9418249, PMID:9530516, PMID:9703965, PMID:9826554, PMID:9841222
  Cofactors: Fe(2+)
  Location: Cytoplasm, cytosol
  Evidence for the pathway: experimental (PMID:3903520)
